DEUP1 (coiled-coil domain containing 67)
Signalling relations curated in SPIKE. Organism: Homo sapiens.

- Interacts with: CCDC85B (Y2H) [PMID 16189514]; IFIT3 (Y2H) [PMID 16189514, 17145710]